fenamic acid
Sus scrofa, Comparative Toxicogenomics Database, MeSH C001209

Effects on cell and tissue processes:
- fenamic acid inhibits the reaction [PRL protein results in increased transepithelial transport], in Endometrium, Epithelial Cells, Cells, Cultured (PMID 18492821)
- fenamic acid inhibits the reaction [[PRL protein results in increased transepithelial transport] which results in increased transport of Anions], in Endometrium, Epithelial Cells, Cells, Cultured (PMID 18492821)
- fenamic acid results in decreased transepithelial transport, in Endometrium, Epithelial Cells, Cells, Cultured (PMID 18492821)
- [fenamic acid results in decreased transepithelial transport] which results in decreased transport of Anions, in Endometrium, Epithelial Cells, Cells, Cultured (PMID 18492821)
